Reaction: S-adenosyl-L-homocysteine (MNXM1102167) + Co-precorrin-3 (MNXM741455) = S-adenosyl-L-methionine (MNXM1363767) + cobalt-dihydrosirohydrochlorin (MNXM499659)
Mass and charge balanced.

The same reaction in each source database:
- MetaCyc: S-adenosyl-L-methionine + cobalt-precorrin-2 => S-adenosyl-L-homocysteine + cobalt-precorrin-3
- ModelSEED: S-Adenosyl-L-methionine + H+ + cobalt-dihydrosirohydrochlorin = S-Adenosyl-homocysteine + Cobalt-precorrin 3

Names: cobalt-factor II C(20)-methyltransferase
EC numbers: 2.1.1.151 (cobalt-factor II C(20)-methyltransferase)
Source identifiers: MetaCyc RXN-8760, ModelSEED rxn42629
MetaNetX MNXR153226
